NLE1 (Homo sapiens): relations recorded in Comparative Toxicogenomics Database
This database curates links between chemicals and genes. Its gene-to-gene pairs are inferred by rule, often only because both genes are linked to the same chemical, so the cited papers may not show a direct effect.

NLE1 has its expression controlled by FGF2 [PMID 37664457]; INS [PMID 28628672].
NLE1 is affected by 17beta-estradiol [PMID 23019147, 31614463]; 3-isobutyl-1-methyl-7H-xanthine [PMID 28628672]; CGP 52608 [PMID 28238834]; all-trans-retinoic acid [PMID 33167477]; aristolochic acid A [PMID 33212167]; bisphenol A [PMID 28628672, 37567409]; cisplatin [PMID 21858171]; cyclosporin A [PMID 25562108]; dexamethasone [PMID 28628672]; doxorubicin [PMID 29803840, 36227756]; enzalutamide [PMID 30940724]; indometacin [PMID 28628672]; ivermectin [PMID 32959892]; perfluorononanoic acid [PMID 32588087]; phenobarbital [PMID 19159669]; piroxicam [PMID 21858171]; potassium chromate [PMID 22714537]; quercetin [PMID 21632981]; ribonucleotide; silicon dioxide [PMID 25895662]; temozolomide [PMID 31758290]; trichostatin A [PMID 28542535]; urethane [PMID 28818685]; valproic acid [PMID 25979313].
NLE1 is in a complex with RORA.